Reaction: 2 monodehydro-L-ascorbate radical + NAD(P)H = NAD(P) + 2 L-ascorbate
Not balanced or not checked.

The same reaction in each source database:
- MetaCyc: 2 L-ascorbate + NAD(P)+ + H+ <= 2 monodehydroascorbate radical + NAD(P)H

Names: monodehydroascorbate reductase (NADPH)
EC numbers: 1.6.5
Source identifiers: MetaCyc RXN-3522
MetaNetX MNXR193920
